Organism: Lodderomyces elongisporus (strain ATCC 11503 / CBS 2605 / JCM 1781 / NBRC 1676 / NRRL YB-4239) (Yeast) (Saccharomyces elongisporus)

Member: Ubiquinone biosynthesis protein COQ4, mitochondrial, gene COQ4, UniProt A5DVZ3, EC 4.1.1.130
  a 4-hydroxy-3-methoxy-5-(all-trans-polyprenyl)benzoate + H(+) = a 2-methoxy-6-(all-trans-polyprenyl)phenol + CO2 [RHEA:81179]
  Cofactors: Zn(2+)
  Location: Mitochondrion inner membrane; Peripheral membrane protein; Matrix side
  Function: Lyase that catalyzes the C1-decarboxylation of 4-hydroxy-3-methoxy-5-(all-trans-polyprenyl)benzoic acid into 2-methoxy-6-(all-trans-polyprenyl)phenol during ubiquinone biosynthesis.
  Evidence for the pathway: by sequence model

Pathway: ubiquinone biosynthesis (cofactor biosynthesis) in Lodderomyces elongisporus (strain ATCC 11503 / CBS 2605 / JCM 1781 / NBRC 1676 / NRRL YB-4239) (Yeast) (Saccharomyces elongisporus).
